Curated chemical-gene interactions, Comparative Toxicogenomics Database
Organism: Homo sapiens

Interactions in context:
- KRAS gene mutant form results in increased susceptibility to the compound (PMID 24688052)

Compound: triazinate (MeSH C012071)
